Ortholog: galactoligosaccharide 1,2-beta-galactosidase
KEGG ortholog K28722
EC: 3.2.1.230
